Reaction: Cytoplasmic O antigen group O:28ac repeat unit on undecaprenyl diphosphate carrier (MNXM1094397) [side 1] = Cytoplasmic O antigen group O:28ac repeat unit on undecaprenyl diphosphate carrier (MNXM1094397) [side 2]
Mass and charge balanced. Transport between compartments.
Compounds:
- Cytoplasmic O antigen group O:28ac repeat unit on undecaprenyl diphosphate carrier (MNXM1094397; biggM:udcpdpgalnac_b1_4_glc_b1_3_gal3_a1_4_rmn_a1_3_qui3nac)

The same reaction in each source database:
- BiGG: Cytoplasmic O antigen group O:28ac repeat unit on undecaprenyl diphosphate carrier [periplasm] = Cytoplasmic O antigen group O:28ac repeat unit on undecaprenyl diphosphate carrier [cytosol]

Names: O antigen group O:28ac flippase

Source identifiers: BiGG OA28acF
MetaNetX MNXR159884
